Organism: Escherichia coli K-12 MG1655
Source: RegulonDB 14.5
Location: 2089211-2089713, reverse strand
Promoter sequences: the transcription start is the capital letter

Genes in order:
1. yefM (b2017): YefM antitoxin of the YoeB-YefM toxin-antitoxin pair and DNA binding transcriptional repressor
2. yoeB (b4539): ribosome-dependent mRNA interferase toxin YoeB

Transcription units:
- yefM, yoeB, from promoter yefMp (sigma70), start -20 from yefM, sequence ccttgatctacaaactaattaataaatagttaattaacgctcatcattgtacaatgaactGtacaaaagaggagattgaca; repressed by YefMB, YefM. Weak evidence.

Operon: yefM-yoeB
